Regulon: NrdR regulon
Species: Lactobacillus salivarius subsp. salivarius UCC118
Database: RegPrecise 3
Biological process: Deoxyribonucleotide biosynthesis
Effector: Deoxyribonucleotides
Regulator family: NrdR
Regulator locus tag: LSL_0491
Regulog: NrdR - Lactobacillaceae
Regulator type: Transcription factor
Regulation mode: repressor
Size: 6 genes in 2 operons
Method: comparative genomics reconstruction; positions are relative to the first gene's start codon

Regulated operons:
Operon nrdH-nrdI-nrdE-nrdF
  Sites: CCACAATATATGGTGT at -84 (score 5.5); TCTCTATATATTGTAT at -51 (score 4.9)
  nrdH (LSL_1230): Glutaredoxin-like protein NrdH
  nrdI (LSL_1231): Ribonucleotide reduction protein NrdI
  nrdE (LSL_1232): Ribonucleotide reductase of class Ib (aerobic), alpha subunit (EC 1.17.4.1)
  nrdF (LSL_1233): Ribonucleotide reductase of class Ib (aerobic), beta subunit (EC 1.17.4.1)
Operon nrdD-nrdG
  Sites: ATACTATATATAGTGT at -108 (score 5.5); ACACTATATATTGTAT at -76 (score 5.9)
  nrdD (LSL_1332): Ribonucleotide reductase of class III (anaerobic), large subunit (EC 1.17.4.2)
  nrdG (LSL_1331): Ribonucleotide reductase of class III (anaerobic), activating protein (EC 1.97.1.4)
